Different vesicle transport pathways and the functions of Rab GTPases identified from the hUCBMSC MVs
Extracellular membrane vesicles from umbilical cord blood-derived MSC protect against ischemic acute kidney injury, a feature that is lost after inflammatory conditioning. Lotta Kilpinen, et al. J Extracell Vesicles. 2013;2:10.3402/jev.v2i0.21927. PMC3860334, F7

The different vesicle transport pathways and the functions of Rab GTPases identified from the hUCBMSC MVs. Rab proteins found in MVstim were related to deeper endosomal route (blue), whereas MVcrtl contained Rab proteins from the rapid loop located near the plasma membrane (red). RAB1, which is localized at the endoplasmic reticulum (ER), mediates ER–Golgi trafficking together with RAB2, which might also regulate Golgi–ER trafficking. The Golgi-localized RAB6 and RAB34 mediate intra-Golgi trafficking. RAB8 mediates constitutive biosynthetic trafficking from the trans-Golgi network (TGN) to the plasma membrane. RAB3, and RAB37 regulate the secretory pathway. RAB32 is involved in the biogenesis of melanosomes and other lysosome-related organelles (LRO) as well as the formation of lipid droplets from the early endosome (EE). RAB18 controls the formation of lipid droplets from the ER. RAB5 mediates endocytosis and endosome fusion of clathrin-coated vesicles (CCVs). RAB11 and RAB35 mediate slow endocytic recycling through recycling endosomes, (RE). RAB15 is involved in the trafficking from early endosomes (EE) to recycling endosomes. The late endosome-associated RAB7 mediates the maturation of late endosomes (LE) and their fusion with lysosomes. See Refs. (, –) for further information.

Candidate Homo sapiens genes, from OCR of the figure and alias matching: RAB37, RAB14, RAB31, RAB15, RAB34, CCV, RAB35, RAB32, RAB18
